# High-throughput cluster 288
Organism: Saccharomyces cerevisiae S288C
Source: YHTP2008, clusters from affinity purification and mass spectrometry

Subunits:
BUB1
BUB3

Related known complex: Mad1p-Bub1p-Bub3p complex